Organism: Escherichia coli K-12 MG1655
EC: 7.4.2.9
Location: Cell inner membrane; Peripheral membrane protein (Potential)
General function: Involved in nucleotide binding
Specific function: Part of the binding-protein-dependent transport system for dipeptides. Probably responsible for energy coupling to the transport system

## Reactions
Homocarnosine + Adenosine triphosphate + Water => Homocarnosine + Adenosine diphosphate + Phosphate + Hydrogen ion + ADP

## Metabolites
Adenosine triphosphate; ADP; Cysteinylglycine; D-Alanyl-D-alanine; Homocarnosine; Hydrogen ion; L-Prolinylglycine; Phosphate; Water

## Gene Ontology
Function: adenyl nucleotide binding; adenyl ribonucleotide binding; ATP binding; ATPase activity; binding; catalytic activity; hydrolase activity; hydrolase activity, acting on acid anhydrides; hydrolase activity, acting on acid anhydrides, in phosphorus-containing anhydrides; nucleoside binding; nucleoside-triphosphatase activity; nucleotide binding; peptide transporter activity; purine nucleoside binding; pyrophosphatase activity; substrate-specific transporter activity; transporter activity
Process: establishment of localization; peptide transport; transport

## References
PMID 7536291, PMID 9278503, PMID 16738553, PMID 8041620

Protein: Dipeptide transport ATP-binding protein dppF (dppF, b3540, UniProt P37313)